Rheb (MGI:MGI:97912)
GO-CAM causal activity model. Organism: Mus musculus.

Annotated activities:
- Rheb acts causally upstream of or within positive regulation of oligodendrocyte differentiation (occurs in oligodendrocyte precursor cell) [PMID 25411504]
Other statements:
- Rheb (part of spliceosomal complex) [PMID 11555636]